Regulon: TreR regulon
Species: Streptococcus gallolyticus UCN34
Database: RegPrecise 3
Biological process: Trehalose utilization
Effector: Trehalose-6-phosphate
Regulator family: GntR/Others
Regulator locus tag: GALLO_2176
Regulog: TreR - Streptococcaceae
Regulator type: Transcription factor
Regulation mode: repressor
Size: 3 genes in 2 operons
Method: comparative genomics reconstruction; positions are relative to the first gene's start codon

Regulated operons:
- treR. Site: CCATTTTGTCTGCAAGTTGT at -116 (score 5.6). Genes: treR (GALLO_2176): Trehalose utilization transcriptional regulator TreR, GntR family.
- treP-treA. Site: ACAACTTGCAGACAAAATGG at -99 (score 5.6). Genes: treP (GALLO_2175): Trehalose-specific PTS system, EIIABC component (EC 2.7.1.69); treA (GALLO_2174): Trehalose-6-phosphate hydrolase (EC 3.2.1.93).
